Heterobifunctional PEG-grafted black phosphorus quantum dots: “Three-in-One” nano-platforms for mitochondria-targeted photothermal cancer therapy
Heterobifunctional PEG-grafted black phosphorus quantum dots: “Three-in-One” nano-platforms for mitochondria-targeted photothermal cancer therapy. Junyang Qi, et al. Asian J Pharm Sci. 2021 Mar;16(2):222-235. PMC8105514, F1

Schematic illustration of the preparation of BPQD-PEG-TPP for mitochondria-targeted PTT and the experimental design. (A) and (B) The preparation of BPQDs. (C) Synthesis of BPQD-PEG-TPP. (D) Intravenous injection of BPQD-PEG-TPP into tumor bearing Balb/c Nude mouse. (E) and (F) Accumulation of BPQD-PEG-TPP on tumor via EPR effect. (G) Endocytosis pathway of BPQD-PEG-TPP. (H) Mitochondria-targeted accumulation of BPQD-PEG-TPP. (I) ROS and hyperthermia induce tumor cell apoptosis.
